Organism: Mus musculus

Receptors in cell-cell communication lists:
1. Itgb1 (Integrin beta-1): listed by Baccin 2020, Cain 2020, ConnectomeDB2025, LIANA mouse consensus, OmniPath ligrecextra, Skelly 2018; inferred from the human pair; ecm ligand; curators' verdict: correct; PMID 10684262, 25215932
2. Itgb3 (Integrin beta-3): listed by Baccin 2020, Cain 2020, ConnectomeDB2025, LIANA mouse consensus, OmniPath ligrecextra, Skelly 2018; inferred from the human pair; ecm ligand; curators' verdict: correct; PMID 10684262, 19643138
3. Sdc4 (Syndecan-4): listed by Cain 2020, CellTalkDB, ConnectomeDB2025, LIANA mouse consensus, OmniPath ligrecextra, Skelly 2018; PMID 19398782, 23499501
4. Itga9 (Integrin alpha-9): listed by Cain 2020, ConnectomeDB2025, LIANA mouse consensus, OmniPath ligrecextra, Skelly 2018; inferred from the human pair; PMID 10816592, 32196115
5. Adgrg1 (Adhesion G protein-coupled receptor G1): listed by Cain 2020, CellChatDB v2, ConnectomeDB2025, OmniPath ligrecextra; ADGRG signalling; cell-cell contact; inferred from the human pair; stimulation; PMID 31462748, 16757564, 28968187
6. Itga4 (Integrin alpha-4): listed by Cain 2020, ConnectomeDB2025, LIANA mouse consensus, Skelly 2018; inferred from the human pair; PMID 10816592
7. Tbxa2r (Thromboxane A2 receptor): listed by Cain 2020, LIANA mouse consensus, OmniPath ligrecextra, Skelly 2018; PMID 32196115
8. Itga5 (Integrin alpha-5): listed by ConnectomeDB2025; inferred from the human pair; PMID 10816592
9. Lrp5 (Low-density lipoprotein receptor-related protein 5): listed by ConnectomeDB2025; PMID 18405667
10. Lrp6 (Low-density lipoprotein receptor-related protein 6): listed by ConnectomeDB2025; PMID 18405667
11. Q792F9: listed by OmniPath ligrecextra; PMID 32196115, 10816592

Ligand: Tgm2
Protein name: Protein-glutamine gamma-glutamyltransferase 2